Reaction: Creatinine <-> Creatinine (SABIO-RK)

Homo sapiens: enzyme, SLC22A2 (O15244). Source: Creatinine transport by basolateral organic cation transporter hOCT2 in the human kidney (PMID 15212162).
  Creatinine => Creatinine; tissue kidney
  Creatinine => Creatinine; tissue kidney; inhibited by 1-Methyl-4-phenylpyridinium
  Creatinine => Creatinine; tissue kidney; inhibited by Chlorpheniramine
  Creatinine => Creatinine; tissue kidney; inhibited by Quinidine
  Creatinine => Creatinine; tissue kidney; inhibited by Trimethoprim
  Creatinine => Creatinine; tissue kidney; inhibited by Tetraethylammonium
  Creatinine => Creatinine; tissue kidney; inhibited by Cimetidine
  Creatinine => Creatinine; tissue kidney; inhibited by Procainamide
  Creatinine => Creatinine; tissue kidney; inhibited by Ranitidine
  Creatinine => Creatinine; tissue kidney; inhibited by Famotidine
  Creatinine => Creatinine; tissue kidney; inhibited by 1-Methylnicotinamide
  Creatinine => Creatinine; tissue kidney; inhibited by Dopamine
  Creatinine => Creatinine; tissue kidney; inhibited by Guanidine
  Creatinine => Creatinine; tissue kidney; inhibited by Salicylate